Pathway: riboflavin biosynthesis
Organism: Leptospira interrogans serogroup Icterohaemorrhagiae serovar Lai (strain 56601)

Class: Cofactor biosynthesis

Sub-pathway: riboflavin from 2-hydroxy-3-oxobutyl phosphate and 5-amino-6-(D-ribitylamino)uracil
Step 1 of 2: 6,7-dimethyl-8-ribityllumazine synthase, gene ribH (LA_0463), UniProt Q8F8T9, EC 2.5.1.78
  (2S)-2-hydroxy-3-oxobutyl phosphate + 5-amino-6-(D-ribitylamino)uracil = 6,7-dimethyl-8-(1-D-ribityl)lumazine + phosphate + 2 H2O + H(+) [RHEA:26152]
  Evidence for the pathway: by sequence model
